MNXR129523: MALTDEG-RXN.c

Reaction: D-maltose + H2O = 2 beta-D-glucose
Mass and charge balanced.
Compounds:
- D-maltose (MNXM1106000; chebi:17306), C12H22O11, charge 0, SMILES OC[C@H]1O[C@H](O[C@H]2[C@H](O)[C@@H](O)C(O)O[C@@H]2CO)[C@H](O)[C@@H](O)[C@@H]1O
- H2O (WATER; mnx:WATER), H2O, charge 0, SMILES [H]O[H]
- beta-D-glucose (MNXM1364060; chebi:15903), C6H12O6, charge 0, SMILES OC[C@H]1O[C@@H](O)[C@H](O)[C@@H](O)[C@@H]1O
EC numbers: 3.2.1.3 (glucan 1,4-alpha-glucosidase)

The same reaction in each source database:
- SABIO-RK 10214: H2O + Maltose = 2 beta-D-Glucose
- ModelSEED rxn20163 (MALTDEG-RXN.c): H2O + Maltose = 2 beta-D-Glucose
